MS4A2
Organism: Homo sapiens
Identifier: Q01362
Protein name: High affinity immunoglobulin epsilon receptor subunit beta

Regulation collected from pathway and interaction resources:
- LYN (Tyrosine-protein kinase Lyn) activates MS4A2 [HPRD, InnateDB, KEGG, PhosphoPoint, Wang; PMID 19356729, 7528770, 7612892, 22845063]
- SYK (Tyrosine-protein kinase SYK) acts on MS4A2 [HPRD, PhosphoPoint, Wang; PMID 8071371]
- Signalling regulators without a cited paper, each activates MS4A2: IL4, KLRG1 [Wang]
- GATA1 (Erythroid transcription factor) induces transcription of MS4A2 [Pavlidis2021; PMID 24639354]
- GATA2 (Endothelial transcription factor GATA-2) induces transcription of MS4A2 [ARACNe-GTEx, ExTRI, NTNU.Curated, Pavlidis2021, TRRUST, DoRothEA confidence A; PMID 24639354]
- POU2F1 (POU domain, class 2, transcription factor 1) induces transcription of MS4A2 [DoRothEA-A, HTRI, HTRIdb, RegNetwork, TRED, DoRothEA confidence A; PMID 12697656]
- Small molecules without a cited paper, each acts on MS4A2: 24821094, 3062316, 5328940, 60750, 71226662 [CancerDrugsDB]
- Binding partners, no direction known: FCER1A [HPRD, Wang; PMID 1535625]

Intercellular roles and location: extracellular, intracellular, receptor, transmembrane